Organism: Mus musculus

Receptors in cell-cell communication lists:
Gipr (Gastric inhibitory polypeptide receptor): listed by Baccin 2020, CellChatDB v2, CellTalkDB, ConnectomeDB2025, LIANA mouse consensus, NicheNet v1, OmniPath ligrecextra, Skelly 2018; GIPR signalling; secreted signaling; KEGG: mmu04080; inferred from the human pair; stimulation; secreted ligand; curators' verdict: not expressed; PMID 15655705, 12627975, 17715056, 7589426, 8795084, 34254582, 15655707, 26572091, 35333651, 35065096
Dpp4 (Dipeptidyl peptidase 4): listed by Baccin 2020, CellTalkDB, LIANA mouse consensus, OmniPath ligrecextra, Skelly 2018; secreted ligand; curators' verdict: not expressed; PMID 15655705
Adrb2 (Beta-2 adrenergic receptor): listed by LIANA mouse consensus, NicheNet v1, OmniPath ligrecextra; predicted; PMID 32196115
Adrb3 (Beta-3 adrenergic receptor): listed by LIANA mouse consensus, NicheNet v1, OmniPath ligrecextra; predicted; PMID 32196115
Gpr20 (G protein-coupled receptor 20): listed by LIANA mouse consensus, NicheNet v1, OmniPath ligrecextra; predicted; PMID 32196115
Insr (Insulin receptor): listed by LIANA mouse consensus, OmniPath ligrecextra, Skelly 2018; PMID 32196115
Pth1r (Parathyroid hormone/parathyroid hormone-related peptide receptor): listed by LIANA mouse consensus, NicheNet v1, OmniPath ligrecextra; predicted; PMID 32196115
Ramp2 (Receptor activity-modifying protein 2): listed by LIANA mouse consensus, NicheNet v1, OmniPath ligrecextra; predicted; PMID 32196115
Ramp3 (Receptor activity-modifying protein 3): listed by LIANA mouse consensus, NicheNet v1, OmniPath ligrecextra; predicted; PMID 32196115
Tshr (Thyrotropin receptor): listed by LIANA mouse consensus, NicheNet v1, OmniPath ligrecextra; predicted; PMID 32196115
Vipr1 (Vasoactive intestinal polypeptide receptor 1): listed by LIANA mouse consensus, NicheNet v1, OmniPath ligrecextra; predicted; PMID 32196115
Adcyap1r1 (Pituitary adenylate cyclase-activating polypeptide type I receptor): listed by LIANA mouse consensus, NicheNet v1; predicted
Gpr84 (G protein-coupled receptor 84): listed by LIANA mouse consensus, NicheNet v1; predicted
A0A0R4J100: listed by OmniPath ligrecextra; PMID 32196115
Adora2a (Adenosine receptor A2a): listed by NicheNet v1; predicted
Adora2b (Adenosine receptor A2b): listed by NicheNet v1; predicted
Adrb1 (Beta-1 adrenergic receptor): listed by NicheNet v1; predicted
Avpr2 (Vasopressin V2 receptor): listed by NicheNet v1; predicted
Calcr (Calcitonin receptor): listed by NicheNet v1; predicted
Calcrl (Calcitonin gene-related peptide type 1 receptor): listed by NicheNet v1; predicted
Crhr1 (Corticotropin-releasing hormone receptor 1): listed by NicheNet v1; predicted
Crhr2 (Corticotropin-releasing hormone receptor 2): listed by NicheNet v1; predicted
Drd1 (Dopamine receptor D1): listed by NicheNet v1; predicted
Drd5 (Dopamine receptor D5): listed by NicheNet v1; predicted
Fap (Prolyl endopeptidase FAP): listed by LIANA mouse consensus
Fshr (Follicle-stimulating hormone receptor): listed by NicheNet v1; predicted
Gcgr (Glucagon receptor): listed by NicheNet v1; predicted
Ghrhr (Growth hormone-releasing hormone receptor): listed by NicheNet v1; predicted
Glp1r (Glucagon-like peptide 1 receptor): listed by NicheNet v1; predicted
Glp2r (Glucagon-like peptide 2 receptor): listed by NicheNet v1; predicted
Gpbar1 (G protein-coupled bile acid receptor 1): listed by NicheNet v1; predicted
Gpr15 (G protein-coupled receptor 15): listed by NicheNet v1; predicted
Gpr150 (Probable G protein-coupled receptor 150): listed by NicheNet v1; predicted
Gpr176 (G protein-coupled receptor 176): listed by NicheNet v1; predicted
Gpr25 (C-X-C chemokine receptor GPR25): listed by NicheNet v1; predicted
Gpr27 (Probable G protein-coupled receptor 27): listed by NicheNet v1; predicted
Gpr45 (Protein carrier GPR45): listed by NicheNet v1; predicted
Gpr83 (G protein-coupled receptor 83): listed by NicheNet v1; predicted
Hrh2 (Histamine H2 receptor): listed by NicheNet v1; predicted
Htr4 (5-hydroxytryptamine receptor 4): listed by NicheNet v1; predicted
Htr6 (5-hydroxytryptamine receptor 6): listed by NicheNet v1; predicted
Htr7 (5-hydroxytryptamine receptor 7): listed by NicheNet v1; predicted
Lhcgr (Lutropin-choriogonadotropic hormone receptor): listed by NicheNet v1; predicted
Mc1r (Melanocyte-stimulating hormone receptor): listed by NicheNet v1; predicted
Mc2r (Adrenocorticotropic hormone receptor): listed by NicheNet v1; predicted
Mc3r (Melanocortin receptor 3): listed by NicheNet v1; predicted
Mc4r (Melanocortin receptor 4): listed by NicheNet v1; predicted
Mc5r (Melanocortin receptor 5): listed by NicheNet v1; predicted
Npsr1 (Neuropeptide S receptor): listed by NicheNet v1; predicted
Ptgdr (Prostaglandin D2 receptor): listed by NicheNet v1; predicted
Ptger2 (Prostaglandin E2 receptor EP2 subtype): listed by NicheNet v1; predicted
Ptger4 (Prostaglandin E2 receptor EP4 subtype): listed by NicheNet v1; predicted
Ptgir (Prostacyclin receptor): listed by NicheNet v1; predicted
Pth2r (Parathyroid hormone 2 receptor): listed by NicheNet v1; predicted
Ramp1 (Receptor activity-modifying protein 1): listed by NicheNet v1; predicted
Rxfp1 (Relaxin receptor 1): listed by NicheNet v1; predicted
Rxfp2 (Relaxin receptor 2): listed by NicheNet v1; predicted
Sctr (Secretin receptor): listed by NicheNet v1; predicted
Taar1 (Trace amine-associated receptor 1): listed by NicheNet v1; predicted
Vipr2 (Vasoactive intestinal polypeptide receptor 2): listed by NicheNet v1; predicted

Ligand: Gip
Protein name: Gastric inhibitory polypeptide